Organism: Homo sapiens
Source: UniProt tissue, tissue

Members (181):
- AAMP, ABCA7, ABCB10, ACKR2, ADAM10, ADAM28, ADAMDEC1, ADAP2, ALOX15B, APBB1IP, APOBR, APTX, ARAP1, ARAP2, ARRDC3, ATP2A3, ATRN, ATXN2L, B3GNT5, BATF, BEX1, BIRC7, CARD16, CARD8, CBFA2T2, CCL13, CCL22, CCR10, CCRL2, CD180, CD5L, CD6, CD84, CHST11, CHST15, CHST3, CLEC12A, CLEC2D, CLEC4A, CLEC4M, CLEC6A, CLECL1P, CMKLR1, CNIH1, COL21A1, CORO1A, CPNE5, CRLF1, CXCL13, DDX60
- DHRS3, DHRS9, DNASE2B, DSC1, DTL, DYRK3, EAF2, EFNA4, EHMT2, EMILIN1, EMILIN2, ERMAP, FAM110A, FAM110B, FAM110C, FCRL1, FCRL2, FCRL3, FCRL5, FDCSP, FERMT3, FLNB, FLT3, FLVCR2, FOXK1, GAL3ST4, GALNT6, GCNT4, GIMAP5, GIPC3, GPATCH3, GPR183, HASPIN, HPSE, HRH4, HSD17B7, IBTK, ICOS, IFT57, IGSF6, IL37, INMT, ITLN1, JAM2, KEL, KLHL5, KLRF1, LAMP3, LILRA5, LPIN2
- LPXN, MALT1, MGAT4A, MKRN2, MMACHC, MRAP, MUC15, NFIL3, NINJ2, NLRC4, NLRP2B, NOTCH4, NPHP1, NUPR1, OSBPL3, OSBPL7, P2RY13, PARVG, PCM1, PLVAP, POMGNT1, PYHIN1, RCSD1, RELT, REM1, RIPK2, RSPO3, S1PR4, SCAMP5, SELENOW, SEPTIN12, SERPINB12, SH3BP5, SIGLEC1, SIGLEC10, SIGLEC5, SKIC3, SLAMF7, SLAMF8, SLC22A3, SLC29A3, SLC29A4, SLC41A1, SLC7A5, SLC7A8, SMAP1, SPARCL1, SSBP3, STAB1, STK33
- SUMO4, SYMPK, TLR10, TLR2, TLR9, TMEM9, TNFAIP8, TNFRSF11B, TNFRSF13C, TNFRSF18, TNFRSF21, TNFRSF6B, TNFSF12, TNFSF13B, TNIP3, TOP2A, TOP2B, TRAT1, TREM1, UBE2V1, ULBP1, UNC45A, UXT, VEGFC, VPREB3, VSIR, XPR1, ZBP1, ZBTB20, ZFPM1, ZNF385B

Category: Lymph node